A compound

[Properties]
* Formula: C9H16N4O4
* Exact mass: 244.1172
* Mol weight: 244.25

[Reactions]
* this compound + H2O <=> Proclavaminic acid + Urea (R05357, EC 3.5.3.22)
* Deoxyguanidinoproclavaminic acid + 2-Oxoglutarate + Oxygen <=> this compound + Succinate + CO2 (R05466, EC 1.14.11.21)

[Pathways]
* Clavulanic acid biosynthesis (map00331)
* Metabolic pathways (map01100)
* Biosynthesis of secondary metabolites (map01110)

[Modules]
* Clavaminate biosynthesis, arginine + glyceraldehyde-3P => clavaminate (M00674)

Name of this compound: Guanidinoproclavaminic acid
KEGG compound C06657
Also called: Guanidinoproclavaminate; Amidinoproclavaminate

[Cross-references]
* PubChem: 8882
* ChEBI: 32963
* J-GLOBAL: J1.049.138J
